Organism: Homo sapiens

Receptors in cell-cell communication lists:
1. ITGB2 (Integrin beta-2): listed by LRdb, NicheNet v1, Ramilowski 2015, Raredon 2019, iTALK; literature supported; growth factor; Matrix (assorted); PMID 12736251
2. LRP6 (Low-density lipoprotein receptor-related protein 6): listed by LRdb, NicheNet v1, Ramilowski 2015, Raredon 2019, iTALK; literature supported; growth factor; Matrix (assorted); PMID 15105373
3. ERBB4 (Receptor tyrosine-protein kinase erbB-4): listed by LRdb, NicheNet v1, Ramilowski 2015, iTALK; literature supported; predicted; growth factor; PMID 12297288
4. ITGA5 (Integrin alpha-5): listed by LRdb, NicheNet v1, Ramilowski 2015, iTALK; literature supported; predicted; growth factor; PMID 18167060
5. ITGAM (Integrin alpha-M): listed by LRdb, NicheNet v1, Ramilowski 2015, iTALK; literature supported; growth factor; PMID 12736251
6. LRP1 (Prolow-density lipoprotein receptor-related protein 1): listed by LRdb, NicheNet v1, Ramilowski 2015, iTALK; literature supported; predicted; growth factor; PMID 14585398
7. NTRK1 (High affinity nerve growth factor receptor): listed by LRdb, Ramilowski 2015, iTALK; literature supported; growth factor; PMID 15601748
8. EGFR (Epidermal growth factor receptor): listed by NicheNet v1; predicted
9. FGFR2 (Fibroblast growth factor receptor 2): listed by NicheNet v1; predicted
10. FGFR3 (Fibroblast growth factor receptor 3): listed by NicheNet v1; predicted

Ligand: CTGF